Ortholog: Alphacoronavirus papain-like proteinase 1/2
KEGG ortholog K25924
Symbol: nsP3
EC: 3.4.19.12, 3.4.22.-
